Deoxynucleoside (cpd01529) in ModelSEED biochemistry

formula C5H9O3R, charge 0, mass 118.0; SMILES *[C@H]1C[C@H](O)[C@@H](CO)O1

Synonyms: 2'-Deoxynucleoside; 2'-deoxyribonucleosides; 2-Deoxy-D-ribosyl-base; 2-Deoxy-D-ribosyl-base1; 2-Deoxy-D-ribosyl-base2; Purine-Deoxyribonucleosides; a 2'-deoxyribonucleoside; a purine 2'-deoxyribonucleoside

KEGG C02269; MetaCyc Purine-Deoxyribonucleosides; ChEBI 18274

Formed in:
- H2O + Deoxynucleoside 3'-phosphate <=> Phosphate + Deoxynucleoside (rxn01988, EC 3.1.3.34)
- Deoxynucleoside 5'-phosphate + Nucleoside <=> Deoxynucleoside + Nucleoside 3'-phosphate (rxn03616, EC 2.7.1.77)
- Thymidine + Base <=> Thymine + Deoxynucleoside (rxn39363)
- H2O + Deoxyribonucleotide <=> Phosphate + Deoxynucleoside (rxn50475)
- H2O + Deoxynucleoside triphosphate <=> H+ + Triphosphate + Deoxynucleoside (rxn52224)
Consumed in:
- Nucleoside 5'-phosphate + Deoxynucleoside <=> Deoxynucleoside 5'-phosphate + Nucleoside (rxn02101, EC 2.7.1.77)
- ATP + Deoxynucleoside <=> ADP + H+ + Deoxynucleoside 5'-phosphate (rxn04044, EC 2.7.1.145)
- Deoxynucleoside + Nucleotide <=> Deoxynucleoside 5'-phosphate + Nucleoside (rxn07242, EC 2.7.1.77)
- Phosphate + Deoxynucleoside <=> H+ + deoxyribose-1-phosphate + Purine-Bases (rxn41819, EC 2.4.2.1)
- ATP + Deoxynucleoside <=> ADP + H+ + Deoxyribonucleotide (rxn48737)
- Deoxynucleoside + a ribonucleoside 5'-phosphate <=> Deoxyribonucleotide + Nucleoside (rxn49320)
- H2O + Deoxynucleoside <=> H+ + Thyminose + Purine-Bases (rxn58702)